Text mining of the figure suggests these Homo sapiens genes: BCAT1, CIT, ACSS2, ACAT1, ACLY, GOT1, MDH1, BCAT2, GOT2, ME1, MAL, LDHA, KHK, HK2, HK1
Text mining of the figure suggests these Mus musculus genes: Bcat1, Caf, Cit, Acss2, Acat1, Acly, fa, Got1, Mdh1, Bcat2, Got2, Mal, Ldha, thf, Khk, Hk2, Hk1

Caption: Metabolic remodeling of cancer cells and the cancer microenvironment. Nutrients and/or intermediate metabolites assimilated from the diet or derived from extracellular matrix molecules or stromal cells in the tumor microenvironment, such as carbohydrates, amino acids, and lipids, are involved in rewiring cancer metabolism to meet energy and biomass synthesis requirements, and support cancer development. Ac-CoA: acetyl-CoA, ACLY: ATP citrate lyase, ACAT1: acetyl-CoA acetyltransferase 1, ACSS2: acetyl-CoA synthetase; Ala: alanine, Asp: aspartate, BCAA: branched-chain amino acid, BCAT1/2: branched-chain amino acid transaminase 1/2, BCKA: branched-chain α-ketoacid, CAF: cancer-associated fibroblast, Cit: citrate, Cys: cysteine, DI: degraded ingredient, FA: fatty acid, FAO: fatty acid oxidation, FASN: fatty acid synthase, Fru1P: fructose-1-phosphate, Gln: glutamine, Glu: glutamate, GLS1: glutaminase 1/glutaminase kidney isoform, mitochondrial, GOT1/2: glutamic-oxaloacetic transaminase/aspartate aminotransferase 1/2, G6P: glucose-6-phosphate, GSH: glutathione, GSSG: oxidized glutathione, HBP: hexosamine biosynthetic pathway, Hcy: homocysteine, 2-HG: 2-hydroxyglutarate, HK1/2: hexokinase 1/2, α-KG: α-ketoglutarate, KHK: ketohexokinase, Lac: lactate, LDHA: lactate dehydrogenase A, Mal: malate, ME1: NADP-dependent malic enzyme 1, Met: methionine, MAT IIα: methionine adenosyltransferase IIα, MDH1: malate dehydrogenase 1, NADP+: nicotinamide-adenine-dinucleotide phosphate, NADPH: reduced NADP, OAA: oxaloacetate, PPP: pentose phosphate pathway, Pro: proline, PRODH1: proline dehydrogenase, Pyr: pyruvate, R5P: ribose-5-phosphate, SAH: S-adenosylhomocysteine, (dc) SAM: (decarboxylated) S-adenosylmethionine, SAMDC: S-adenosylmethionine decarboxylase, SPD: spermidine, SPM: spermine, TCA: tricarboxylic acid cycle, TET: ten-eleven translocation, THF: tetrahydrofolate, 5-MTHF: 5-methyltetrahydrofolate, 5,10-MTHF: 5,10-methylenetetrahydrofolate, Treg: regulatory T cell, UDP-GlcNAc: UDP-N-acetylglucosamine.
Paper: Cancer metabolism and dietary interventions. Lin Qian, et al. Cancer Biol Med. 2022 Feb 15;19(2):163-174. PMC8832959, F1
Pathway figure: Cancer metabolism and dietary interventions
